POLDIP2: pathway-derived functional interactions
Reactome functional interaction network. Organism: Homo sapiens.

- POLDIP2 is acted on by [expression control] CTCF, RAD21.